Target: RANBP3L
Organism: Homo sapiens
Identifier: Q86VV4
Protein name: Ran-binding protein 3-like

Regulation collected from pathway and interaction resources:
1. AR (Androgen receptor) regulates transcription of RANBP3L [HTRIdb; PMID 20610535]
2. E2F4 (Transcription factor E2F4) regulates transcription of RANBP3L [HTRIdb; PMID 17531812]
3. FOXP3 (Forkhead box protein P3) regulates transcription of RANBP3L [HTRIdb; PMID 20554955]

Intercellular roles and location: intracellular